Pathway figure: RBP4 in heart failure
Paper: The Potential Role of Retinol-Binding Protein 4 in Heart Failure: A Review. Jiayi Liu, et al. Rev Cardiovasc Med. 2025 Sep;26(9). PMC12516755, F2
Text mining of the figure suggests these Homo sapiens genes: MYD88, NLRP3, TRAF6, NOX4, RBP4, JAK2, IL1B, SIRT3

Caption: Mechanism of RBP4 in heart failure. Created with BioGDP.com. This schematic diagram illustrates the molecular mechanisms through which ​retinol-binding protein 4 (RBP4)​​ contributes to ​heart failure pathogenesis​ through: (1) activation of cardiomyocyte pyroptosis via the TLR/NLRP3 pathway, (2) activation of the cardiomyocyte inflammation via the TLR4/MYD88 pathway, (3) enhanced oxidative stress and generation of ROS, (4) promotion of cardiomyocyte hypertrophy via the MAPK/ERK pathway, (5) exacerbation of insulin resistance by the JAK2/STAT5 and PI3K/AKT pathway, (6) promotion of energy and metabolic lipid disorders. RBP4, retinol-binding protein 4; TLR4, Toll-like receptor 4; STRA6, stimulated by retinoic acid 6; INSR, insulin receptor; GLUT4, glucose transporter type 4; MYD88, myeloid differentiation primary response 88; NLRP3, NOD-like receptor family pyrin domain-containing 3; TRAF6, TNF receptor-associated factor 6; ANP, atrial natriuretic peptide; BNP, brain natriuretic peptide; ERK, extracellular regulated protein kinases; IL, interleukin; MCP-1, monocyte chemoattractant protein-1; NOX, NADPH oxidase; ROS, reactive oxygen species; MDA, malondialdehyde; SOD, superoxide dismutase; DAG, diacylglycerol; LCFA-CoA, long-chain fatty acyl-coenzyme A; PKC, protein kinase C; LCAD, long-chain Acyl-CoA dehydrogenase; FFAs, free fatty acids; SIRT3, sirtuin 3
